One subsystem of OptFlux repository model iCAC490, a genome-scale metabolic model of Clostridium acetobutylicum ATCC 824: 9 reactions and 6 genes.

reaction | equation | compartment | EC | gene rule | PMID
CTP:phosphatidate cytidyltransferase | CTP + 1,2-didodecanoyl-sn-glycerol 3-phosphate ⇌ Diphosphate + CDP-diacylglycerol | cytoplasm | 2.7.7.41 | CAC1792 | -
CDP-diacylglycerol:sn-glycerol-3-phosphate 3-phosphatidyltransferase | sn-Glycerol 3-phosphate + CDP-diacylglycerol ⇌ CMP + Phosphatidylglycerophosphate (didodecanoyl, n-C12:0) | cytoplasm | 2.7.8.5 | CAC1814|CAC3596 | -
Phosphatidylglycerophosphate phosphohydrolase | H2O + 0.47 H+ + Phosphatidylglycerophosphate (didodecanoyl, n-C12:0) ⇌ Orthophosphate + Phosphatidylglycerol (didodecanoyl, n-C12:0) | cytoplasm | 3.1.3.27 | Unassigned | -
CDP-diacylglycerol:phosphatidylglycerol 3-phosphatidyltransferase | CDP-diacylglycerol + Phosphatidylglycerol (didodecanoyl, n-C12:0) ⇌ CMP + cardiolipin (tetradodecanoyl, n-C12:0) | cytoplasm | 2.7.8.- | CAC2875|CAC3316 | -
S-adenosyl-L-methionine:rRNA (guanine-N2-)-methyltransferase | L-Lysine + Phosphatidylglycerol (didodecanoyl, n-C12:0) ⇌ H2O + 3-Phosphatidyl-1'-(3'-O-L-lysyl)glycerol | cytoplasm | - | Unassigned | -
sn-Glycerol-3-phosphate:NADP+ 2-oxidoreductase | NADP+ + sn-Glycerol 3-phosphate ⇌ NADPH + 1.11 H+ + Glycerone phosphate | cytoplasm | 1.1.1.94 | CAC1712 | -
sn-Glycerol-3-phosphate:(acceptor) 2-oxidoreductase | FAD + 0.37 H+ + sn-Glycerol 3-phosphate ⇌ Glycerone phosphate + FADH2 | cytoplasm | 1.1.99.5 | CAC1322 | -
CDPglycerol phosphoglycerohydrolase | H2O + CDP-glycerol → CMP + 1.6 H+ + sn-Glycerol 3-phosphate | cytoplasm | 3.6.1.16 | Unassigned | -
CTP:sn-glycerol-3-phosphate cytidylyltransferase | CTP + 0.38 H+ + sn-Glycerol 3-phosphate ⇌ Diphosphate + CDP-glycerol | cytoplasm | 2.7.7.39 | Unassigned | -

Subsystem: Glycerophospholipid metabolism